Curated chemical-gene interactions, Comparative Toxicogenomics Database
Organism: Bos taurus

The compound affects the activity of protein:
- GLO1 (PMID 11513095)

Interactions in context:
- hexylglutathione inhibits the reaction [the compound affects the activity of GLO1 protein] (PMID 11513095)

Compound: Diethyl Pyrocarbonate (MeSH D004047)
